# TNFRSF11A-TRAF6-VAV3 complex

Organism: Homo sapiens
Source: CORUM
Cell line: HEK293T cells
Purification: gst pull down
Reference: PMID 27507811

VAV3 interacts directly with TRAF6 in the RANK signaling complex and enhances osteoclastogenesis by further strengthening TRAF6 signaling.

Subunits (3):
- TNFRSF11A (TNF receptor superfamily member 11a): Tumor necrosis factor receptor superfamily member 11A
- VAV3 (vav guanine nucleotide exchange factor 3): Guanine nucleotide exchange factor VAV3
- TRAF6 (TNF receptor associated factor 6): TNF receptor-associated factor 6

Synonyms: RANK-TRAF6-VAV3 complex
Functions: tumor necrosis factor receptor superfamily complex; tumor necrosis factor receptor activity; tumor necrosis factor-mediated signaling pathway; TNFSF11 binding; positive regulation of osteoclast differentiation
